Ortholog: Haloferacalesvirus DNA helicase
KEGG ortholog K26874
